Relations of Homo sapiens PPIAP43 in Comparative Toxicogenomics Database, through Pathway Commons

PPIAP43 is affected by tunicamycin [PMID 29453283].